MNXR168041: reaction in the MetaNetX namespace

Reaction: a 2-acyl-sn-glycero-3-phosphocholine (MNXM1108087) + H2O (WATER) = a 2-acyl-sn-glycerol 3-phosphate (MNXM729349) + choline (MNXM90)
Not balanced or not checked.
Compounds:
- a 2-acyl-sn-glycero-3-phosphocholine (MNXM1108087; chebi:57875), C9H19NO7P*, charge 0, SMILES [*]C(=O)O[C@H](CO)COP(=O)([O-])OCC[N+](C)(C)C
- H2O (WATER; mnx:WATER), H2O, charge 0, SMILES [H]O[H]
- a 2-acyl-sn-glycerol 3-phosphate (MNXM729349; chebi:64982), C4H6O7P*, charge -2, SMILES [*]C(=O)O[C@H](CO)COP(=O)([O-])[O-]
- choline (MNXM90; chebi:15354), C5H14NO, charge 1, SMILES C[N+](C)(C)CCO

The same reaction in each source database:
- Rhea 41712: a 2-acyl-sn-glycero-3-phosphocholine + H2O = a 2-acyl-sn-glycerol 3-phosphate + choline + H(+)
